SPOCK3: pathway-derived functional interactions
Reactome functional interaction network. Organism: Homo sapiens.

SPOCK3 inhibits (-) [inhibition] MMP14, MMP2, TIMP2.